Pathway figure: Activation of the Wnt canonical pathway induces Beta-catenin-regulated gene expression
Paper: Vitamin D deficiency as a potential risk factor for accelerated aging, impaired hippocampal neurogenesis and cognitive decline: a role for Wnt/β-catenin signaling. Ricardo Gómez-Oliva, et al. Aging (Albany NY). 2020 Jul 15;12(13):13824-13844. PMC7377904, F2
Candidate Homo sapiens genes, from OCR of the figure and alias matching: GSK3B, APC, CAT
Candidate Mus musculus genes, from OCR of the figure and alias matching: Gsk3b, Apc, Cat

Caption: Activation of the Wnt canonical pathway induces β-catenin-regulated gene expression. Left panel: binding of Wnt to a Frizzled receptor (Fzd) allows its association to Dishevelled proteins (DVL) sequestering Axin and avoiding the formation of the complex composed of Axin, the adenomatous polyposis coli (APC), the kinases casein kinase 1 (CK1) and glycogen synthase kinase 3 beta (GSK3β), which phosphorylates β-catenin, resulting in β-catenin being ubiquitinated by the β-Trcp ubiquitin ligase, followed by proteasomal degradation. Right panel: in the absence of Wnt β-catenin is degraded, whereas Wnt-mediated activation of Fzd induces expression of genes regulated by β-catenin [].
